Fructosuria
Source: PathBank, through Pathway Commons. Organism: Homo sapiens.
Genes (18): AKR1B1, ALDOA, ALDOB, FBP1, FCSK, FPGT, GFUS, GMDS, GMPPB, HK1, KHK, MPI, PFKFB1, PFKL, PHPT1, PMM1, SORD, TPI1
Small molecules (24): ADP; ATP; D-glucitol; D-mannopyranose; D-mannose 1-phosphate; Fructose 1-phosphate; GDP-4-dehydro-6-deoxy-alpha-D-mannose; GDP-L-fucose; GDP-alpha-D-mannose; L-fucopyranose; L-fucopyranose 1-phosphate; alpha-D-glucose; beta-D-fructofuranose; beta-D-fructofuranose 2,6-bisphosphate; beta-D-fructofuranose 2-phosphate; beta-D-mannose 6-phosphate; dihydroxyacetone phosphate; diphosphate(4-); glyceraldehyde; glyceraldehyde 3-phosphate; keto-D-fructose 1,6-bisphosphate; keto-D-fructose 6-phosphate; phosphate(3-); water
These relations were computed from reaction records, so a cited paper may support only one of the underlying steps.

Relations between its molecules:
AKR1B1 catalyses a step that precedes the step catalysed by ALDOA; SORD [PMID 1420136, 2112546, 2691249, 6870831, 8281941, 9823300 and 10 more].
ALDOA catalyses a step that precedes the step catalysed by AKR1B1; ALDOB [PMID 2469152, 2649152]; FBP1 [PMID 2649152, 8387495]; TPI1 [PMID 999838, 2649152, 3355497, 6434534, 6696436, 7717389 and 2 more].
ALDOB catalyses a step that precedes the step catalysed by ALDOA [PMID 2649152]; FBP1 [PMID 2469152, 8387495]; TPI1 [PMID 999838, 2469152, 2649152, 3355497, 6434534, 6696436 and 3 more].
FBP1 catalyses a step that precedes the step catalysed by MPI [PMID 3080572, 8307007, 8387495, 9382095, 9525984, 9585601 and 4 more]; PFKL.
FCSK catalyses a step that precedes the step catalysed by FPGT [PMID 12056818, 16086588].
FPGT catalyses a step that precedes the step catalysed by GFUS.
GFUS catalyses a step that precedes the step catalysed by FPGT.
GMDS catalyses a step that precedes the step catalysed by GFUS [PMID 8910301, 9525924, 9603974, 23774504, 23922970].
GMPPB catalyses a step that precedes the step catalysed by GMDS [PMID 5946626, 9525924, 9603974, 11082198, 23922970].
KHK catalyses a step that precedes the step catalysed by ALDOA [PMID 2649152, 2996495].
MPI catalyses a step that precedes the step catalysed by PFKL [PMID 22923583]; PMM1 [PMID 8307007, 9070917, 9119384, 9140401, 10980531].
PFKFB1 catalyses a step that precedes the step catalysed by MPI [PMID 3080572, 7574501, 8119488, 8307007, 9525984, 9585601 and 11 more]; PFKL [PMID 2960695, 6444721, 6451249, 7574501, 7825568, 8117307 and 10 more].
PFKL catalyses a step that precedes the step catalysed by ALDOA [PMID 2649152, 2960695, 3355497, 6444721, 6451249, 6696436 and 4 more]; ALDOB [PMID 340460, 2115809, 2469152, 2923620, 2960695, 2996495 and 20 more]; FBP1.
PHPT1 catalyses a step that precedes the step catalysed by KHK, SORD.
PMM1 catalyses a step that precedes the step catalysed by GMPPB [PMID 5946626, 9070917, 9119384, 9140401, 11082198]; MPI.
SORD catalyses a step that precedes the step catalysed by AKR1B1; KHK [PMID 14965227].
TPI1 catalyses a step that precedes the step catalysed by ALDOA [PMID 999838, 2649152]; ALDOB [PMID 999838, 2469152].
beta-D-fructofuranose 2-phosphate is consumed under control of PHPT1.
water is consumed under control of FBP1.
ATP is consumed under control of HK1, PFKL.
GDP-alpha-D-mannose is consumed under control of GMDS.
keto-D-fructose 6-phosphate is consumed under control of MPI, PFKL.
Each of dihydroxyacetone phosphate, glyceraldehyde 3-phosphate is consumed under control of ALDOA, ALDOB, TPI1.
keto-D-fructose 1,6-bisphosphate is consumed under control of ALDOA, FBP1; ALDOB [PMID 6765112, 12626877].
GDP-4-dehydro-6-deoxy-alpha-D-mannose is consumed under control of GFUS [PMID 8910301, 23774504].
GDP-L-fucose is consumed under control of FPGT, GFUS.
D-glucitol is consumed under control of AKR1B1; SORD [PMID 2691249, 6870831, 12962626, 14401391, 14965227, 32367058].
alpha-D-glucose is consumed under control of AKR1B1 [PMID 1420136, 2112546, 8281941, 14401390, 15272156, 18220710].
L-fucopyranose is consumed under control of FCSK.
L-fucopyranose 1-phosphate is consumed under control of FPGT.
beta-D-fructofuranose 2,6-bisphosphate is consumed under control of PFKFB1 [PMID 7574501, 8119488, 10329961, 11029283, 11034341, 11486029 and 3 more].
beta-D-fructofuranose is consumed under control of HK1, SORD; KHK [PMID 2996495, 7833921, 12941785, 16266770, 19237742, 20841500 and 1 more].
D-mannose 1-phosphate is consumed under control of GMPPB, PMM1.
D-mannopyranose is consumed under control of HK1.
beta-D-mannose 6-phosphate is consumed under control of MPI, PMM1.
Each of glyceraldehyde, Fructose 1-phosphate is consumed under control of ALDOA.
beta-D-fructofuranose 2-phosphate is used to produce beta-D-fructofuranose.
water is used to produce keto-D-fructose 6-phosphate, phosphate(3-).
ATP is used to produce ADP, keto-D-fructose 1,6-bisphosphate, keto-D-fructose 6-phosphate.
GDP-alpha-D-mannose is used to produce GDP-4-dehydro-6-deoxy-alpha-D-mannose.
keto-D-fructose 6-phosphate is used to produce ADP, beta-D-mannose 6-phosphate, keto-D-fructose 1,6-bisphosphate.
dihydroxyacetone phosphate is used to produce Fructose 1-phosphate, glyceraldehyde 3-phosphate, keto-D-fructose 1,6-bisphosphate.
keto-D-fructose 1,6-bisphosphate is used to produce dihydroxyacetone phosphate, glyceraldehyde 3-phosphate, keto-D-fructose 6-phosphate, phosphate(3-).
Each of GDP-4-dehydro-6-deoxy-alpha-D-mannose, L-fucopyranose 1-phosphate is used to produce GDP-L-fucose.
GDP-L-fucose is used to produce GDP-4-dehydro-6-deoxy-alpha-D-mannose, L-fucopyranose 1-phosphate.
glyceraldehyde 3-phosphate is used to produce dihydroxyacetone phosphate, keto-D-fructose 1,6-bisphosphate.
D-glucitol is used to produce alpha-D-glucose, beta-D-fructofuranose.
alpha-D-glucose is used to produce D-glucitol [PMID 1420136, 2112546, 8281941, 14401390, 15272156, 18220710].
L-fucopyranose is used to produce L-fucopyranose 1-phosphate.
beta-D-fructofuranose 2,6-bisphosphate is used to produce keto-D-fructose 6-phosphate.
beta-D-fructofuranose is used to produce ADP, D-glucitol, Fructose 1-phosphate, keto-D-fructose 6-phosphate.
D-mannose 1-phosphate is used to produce GDP-alpha-D-mannose, beta-D-mannose 6-phosphate.
D-mannopyranose is used to produce beta-D-mannose 6-phosphate.
beta-D-mannose 6-phosphate is used to produce D-mannose 1-phosphate, keto-D-fructose 6-phosphate.
glyceraldehyde is used to produce Fructose 1-phosphate.
Fructose 1-phosphate is used to produce dihydroxyacetone phosphate, glyceraldehyde.
AKR1B1 controls production of D-glucitol [PMID 1420136, 2112546, 8281941, 9823300, 12071861, 14401390 and 4 more]; alpha-D-glucose.
ALDOA controls production of Fructose 1-phosphate, dihydroxyacetone phosphate, glyceraldehyde, glyceraldehyde 3-phosphate, keto-D-fructose 1,6-bisphosphate.
ALDOB controls production of dihydroxyacetone phosphate, glyceraldehyde 3-phosphate; keto-D-fructose 1,6-bisphosphate [PMID 6765112, 12626877].
FBP1 controls production of keto-D-fructose 6-phosphate, phosphate(3-).
FCSK controls production of L-fucopyranose 1-phosphate.
FPGT controls production of GDP-L-fucose [PMID 16086588]; L-fucopyranose 1-phosphate.
GFUS controls production of GDP-4-dehydro-6-deoxy-alpha-D-mannose; GDP-L-fucose [PMID 8910301, 23774504].
GMDS controls production of GDP-4-dehydro-6-deoxy-alpha-D-mannose [PMID 9525924, 9603974, 23922970].
GMPPB controls production of GDP-alpha-D-mannose.
HK1 controls production of ADP, beta-D-mannose 6-phosphate, keto-D-fructose 6-phosphate.
KHK controls production of Fructose 1-phosphate.
MPI controls production of beta-D-mannose 6-phosphate, keto-D-fructose 6-phosphate.
PFKFB1 controls production of keto-D-fructose 6-phosphate.
PFKL controls production of ADP, keto-D-fructose 1,6-bisphosphate.
PHPT1 controls production of beta-D-fructofuranose.
PMM1 controls production of D-mannose 1-phosphate, beta-D-mannose 6-phosphate.
SORD controls production of D-glucitol [PMID 32367058]; beta-D-fructofuranose.
TPI1 controls production of dihydroxyacetone phosphate, glyceraldehyde 3-phosphate.
water reacts with keto-D-fructose 1,6-bisphosphate.
ATP reacts with beta-D-fructofuranose, keto-D-fructose 6-phosphate.
dihydroxyacetone phosphate reacts with glyceraldehyde, glyceraldehyde 3-phosphate.
GDP-L-fucose reacts with diphosphate(4-).